# SO3393 regulon

Organism: Shewanella oneidensis MR-1
Source: RegPrecise 3
Regulator type: Transcription factor
Regulation mode: repressor
Size: 2 genes in 2 operons
Method: comparative genomics reconstruction; positions are relative to the first gene's start codon

Regulated operons:
Operon SO3392
  Sites: TATTGAACAAACATTCAAAA at -85 (score 5.5); TCTTGAATGATCATTCAAAT at -61 (score 5.8); TCTTGAACGTACATTCAAGA at -34 (score 7)
  SO3392 (SO_3392): NADH-dependent flavin oxidoreductase, Oye family
Operon SO3393
  Sites: TCTTGAATGTACGTTCAAGA at -115 (score 7); ATTTGAATGATCATTCAAGA at -88 (score 5.8); TTTTGAATGTTTGTTCAATA at -64 (score 5.5)
  SO3393 (SO_3393): Transcriptional regulator, TetR family

Biological process: Drug resistance
Regulator family: TetR
Regulator locus tag: SO_3393
Regulog: SO3393 - Shewanellaceae
